PTK6 (PTK6 protein tyrosine kinase 6)
Signalling relations curated in SPIKE. Organism: Homo sapiens.

- Downstream: PTK6 activates (+) KHDRBS1 by phosphorylation [Lukong 2005, PMID 16179349]
- Interacts with: ERBB3 [PMID 16273093]; EGFR [PMID 8940083, 16273093]